mogroside IIE + UDP-alpha-D-glucose = mogroside IIIX + UDP + H(+)
Rhea reaction RHEA:80187

Participants:
- mogroside IIE [Mogroside II-E]: CHEBI:145198; formula C42H72O14, charge 0; SMILES C[C@H](CC[C@@H](O[C@@H]1O[C@H](CO)[C@@H](O)[C@H](O)[C@H]1O)C(C)(C)O)[C@H]1CC[C@@]2(C)[C@@H]3CC=C4[C@@H](CC[C@H](O[C@@H]5O[C@H](CO)[C@@H](O)[C@H](O)[C@H]5O)C4(C)C)[C@]3(C)[C@H](O)C[C@]12C
- UDP-alpha-D-glucose [UDP-α-D-glucose(2−)]: CHEBI:58885; formula C15H22N2O17P2, charge -2; SMILES O=c1ccn([C@@H]2O[C@H](COP(=O)([O-])OP(=O)([O-])O[C@H]3O[C@H](CO)[C@@H](O)[C@H](O)[C@H]3O)[C@@H](O)[C@H]2O)c(=O)[nH]1
- mogroside IIIX [mogroside IIIA]: CHEBI:229952; formula C48H82O19, charge 0; SMILES C[C@H](CC[C@@H](O[C@@H]1O[C@H](CO[C@@H]2O[C@H](CO)[C@@H](O)[C@H](O)[C@H]2O)[C@@H](O)[C@H](O)[C@H]1O)C(C)(C)O)[C@H]1CC[C@@]2(C)[C@@H]3CC=C4[C@@H](CC[C@H](O[C@@H]5O[C@H](CO)[C@@H](O)[C@H](O)[C@H]5O)C4(C)C)[C@]3(C)[C@H](O)C[C@]12C
- UDP [UDP(3−)]: CHEBI:58223; formula C9H11N2O12P2, charge -3; SMILES O=c1ccn([C@@H]2O[C@H](COP(=O)([O-])OP(=O)([O-])[O-])[C@@H](O)[C@H]2O)c(=O)[nH]1
- H(+) [hydron]: CHEBI:15378; formula H, charge 1; SMILES [H+]
Reaction SMILES (left to right): [H][C@@]12CC=C3C(C)(C)[C@@H](O[C@@H]4O[C@H](CO)[C@@H](O)[C@H](O)[C@H]4O)CC[C@@]3([H])[C@]1(C)[C@H](O)C[C@@]1(C)[C@@]2(C)CC[C@]1([H])[C@H](C)CC[C@@H](O[C@@H]1O[C@H](CO)[C@@H](O)[C@H](O)[C@H]1O)C(C)(C)O.O=C1C=CN([C@@H]2O[C@H](COP(=O)([O-])OP(=O)([O-])O[C@H]3O[C@H](CO)[C@@H](O)[C@H](O)[C@H]3O)[C@@H](O)[C@H]2O)C(=O)N1>>[H][C@@]12CC=C3C(C)(C)[C@@H](O[C@@H]4O[C@H](CO)[C@@H](O)[C@H](O)[C@H]4O)CC[C@@]3([H])[C@]1(C)[C@H](O)C[C@@]1(C)[C@@]2(C)CC[C@]1([H])[C@H](C)CC[C@@H](O[C@@H]1O[C@H](CO[C@@H]2O[C@H](CO)[C@@H](O)[C@H](O)[C@H]2O)[C@@H](O)[C@H](O)[C@H]1O)C(C)(C)O.O=C1C=CN([C@@H]2O[C@H](COP(=O)([O-])OP(=O)([O-])[O-])[C@@H](O)[C@H]2O)C(=O)N1.[H+]
Status: approved, chemically balanced.

Enzymes curated in Swiss-Prot (3 proteins, 1 organisms):
- Siraitia grosvenorii (Monk's fruit) (Momordica grosvenorii): UGT94-289-3, Mogroside IIIx synthase (P0DO67; physiological direction left-to-right; experimental; PMID:27821754, PMID:36248741, PMID:37375251); UGT94-289-1, Mogroside IIIx synthase (P0DO71; physiological direction left-to-right; experimental; PMID:27821754); UGT94-289-2, Mogroside IIIx synthase (P0DO72; physiological direction left-to-right; experimental; PMID:27821754)

Literature: PMID:36248741, PMID:27821754
